Pathway figure: PI3K/AKT signaling in prostate cancer
Paper: Dissecting Major Signaling Pathways throughout the Development of Prostate Cancer. Henrique B. da Silva, et al. Prostate Cancer. 2013;2013:920612. PMC3657461, F3
Automatic matches of the figure's words to Homo sapiens gene names (unchecked): CDH2, PTEN, CCL2, AR, FKBP5

Caption: The PI3K/AKT signaling in prostate cancer. PI3K/AKT can induce enhanced activation of cancer cells by direct downstream effects. At the same time, this pathway (and downstream target genes) might affect the action of ERKs, which could lead to inhibition of AR-dependent activation, thus favoring an AR-independent growth. Conversely, AR pathway target genes can limit the PI3K/AKT pathway, favoring an AR-dependent tumor growth. A deregulated PI3K pathway (usually due to mutated or null PTEN) can also inhibit the Ras/MEK/ERK pathway, through enhanced activation of AKT. PI3K/AKT can also enhance the presence of stable metalloproteinase receptors (MT1-MMP), which favors invasive and metastatic phenotypes for these tumor cells. TGFβ signaling (through TGFβ3 ligation) can have a dual role in PI3K/AKT in PCa cells; for instance, benign cell lines enhance the expression of AKT and subsequent activation of this pathway following TGFβ3 engagement; malignant cell lines enhance PTEN expression in response to TGFβ3 engagement. Finally, N-cadherin enhanced expression in PCa cells leads to enhanced production of CCL2, which avoids autophagy in part through PI3K/AKT pathway.
